Reaction: caffeoyl-CoA (MNXM1369520) + NADPH (MNXM738702) = 3 H(+) (MNXM1) + (E)-caffeyl aldehyde (MNXM4498) + NADP(+) (MNXM5) + CoA (MNXM727276)
Mass and charge balanced.
Compounds:
- caffeoyl-CoA (MNXM1369520; chebi:15518), C30H42N7O19P3S, charge 0, SMILES CC(C)(COP(=O)(O)OP(=O)(O)OC[C@H]1O[C@@H](N2C=NC3=C2N=CN=C3N)[C@H](O)[C@@H]1OP(=O)(O)O)[C@@H](O)C(=O)NCCC(=O)NCCSC(=O)C=CC1=CC=C(O)C(O)=C1
- NADPH (MNXM738702; chebi:57783), C21H26N7O17P3, charge -4, SMILES NC(=O)C1=CN([C@@H]2O[C@H](COP(=O)([O-])OP(=O)([O-])OC[C@H]3O[C@@H](N4C=NC5=C4N=CN=C5N)[C@H](OP(=O)([O-])[O-])[C@@H]3O)[C@@H](O)[C@H]2O)C=CC1
- H(+) (MNXM1; mnx:PROTON), H, charge 1, SMILES [H+]
- (E)-caffeyl aldehyde (MNXM4498; chebi:28323), C9H8O3, charge 0, SMILES O=C/C=C/C1=CC(O)=C(O)C=C1
- NADP(+) (MNXM5; chebi:58349), C21H25N7O17P3, charge -3, SMILES NC(=O)C1=CC=C[N+]([C@@H]2O[C@H](COP(=O)([O-])OP(=O)([O-])OC[C@H]3O[C@@H](N4C=NC5=C4N=CN=C5N)[C@H](OP(=O)([O-])[O-])[C@@H]3O)[C@@H](O)[C@H]2O)=C1
- CoA (MNXM727276; chebi:57287), C21H32N7O16P3S, charge -4, SMILES CC(C)(COP(=O)([O-])OP(=O)([O-])OC[C@H]1O[C@@H](N2C=NC3=C2N=CN=C3N)[C@H](O)[C@@H]1OP(=O)([O-])[O-])[C@@H](O)C(=O)NCCC(=O)NCCS

The same reaction in each source database:
- SABIO-RK: NADP+ + Coenzyme A + Caffeic aldehyde = H+ + NADPH + Caffeoyl-CoA

Names: cinnamoyl-CoA reductase
EC numbers: 1.2.1.44 (cinnamoyl-CoA reductase)
Source identifiers: SABIO-RK 1994
MetaNetX MNXR195662
